Relations of Homo sapiens CEP192 in Comparative Toxicogenomics Database, through Pathway Commons
This database curates links between chemicals and genes. Its gene-to-gene pairs are inferred by rule, often only because both genes are linked to the same chemical, so the cited papers may not show a direct effect.

CEP192 has its state changed by AQP7 [PMID 11972053, 32406909]; AQP9 [PMID 11972053, 19341753, 32406909]; AS3MT [PMID 28537708, 32406909]; CTSL [PMID 23968587, 32406909]; GSTO1 [PMID 16930657, 32406909]; PNP [PMID 12928150, 19248796, 32406909]; SLCO1B1 [PMID 16479312, 32406909].
CEP192 is affected by 2,3,7,8-tetrachlorodibenzodioxine [PMID 22574217]; FR900359 [PMID 37730182]; N(alpha)-methyl-L-tryptophan [PMID 31054353]; aristolochic acid A [PMID 33212167]; arsenite(3-) [PMID 32406909]; azathioprine [PMID 22623647]; benzo[a]pyrene [PMID 20064835, 20106945, 21632981]; butan-1-ol [PMID 29432896]; caffeine [PMID 35688186]; copper(II) sulfate [PMID 19549813]; coumestrol [PMID 19167446]; cyclosporin A [PMID 25562108, 27989131]; doxorubicin [PMID 29803840]; irinotecan [PMID 18927307]; isobutanol [PMID 29432896]; kojic acid [PMID 16595896]; paracetamol [PMID 22230336]; tert-butyl hydroperoxide [PMID 15336504]; valproic acid [PMID 23179753, 25979313, 28001369, 29154799].
CEP192 is in a complex with G3BP1.